Tolbutamide
Macaca mulatta, Comparative Toxicogenomics Database, MeSH D014044

Interactions in context:
- CYP2C93 protein results in increased metabolism of Tolbutamide (PMID 21347438)
